Curated chemical-gene interactions, Comparative Toxicogenomics Database
Organism: Equus caballus

The compound results in decreased activity of protein:
- BCHE (PMID 8961166)

Compound: Meptazinol (MeSH D008621)
